# The Inorganic Phosphate Transporter (PiT) Family (TC 2.A.20)

Transporter Classification Database family. Class 2: Electrochemical Potential-driven Transporters; subclass 2.A: Porters (uniporters, symporters, antiporters).

The proteins of the PiT family are derived from Gram-negative and Gram-positive bacteria, archaea, and eukaryotes. Functionally-characterized members of the family appear to catalyze inorganic phosphate (Pi) or inorganic sulfate uptake either by H+ or Na+ symport. Both PitA and PitB of E. coli probably catalyze metal ion·phosphate:H+ symport, where Mg2+, Ca2+ or Zn2+ (and probably other divalent cations) can complex Pi. The mammalian proteins have been reported to function as viral receptors, but they undoubtedly function as transport proteins as well. For numerous gammaretroviruses, such as the gibbon ape leukemia virus, woolly monkey virus, feline leukemia virus subgroup B, feline leukemia virus subgroup T, and 10A1 murine leukemia virus, this receptor is the human type III sodium-dependent inorganic phosphate transporter, SLC20A1, also known as PiT1 (Farrell et al. 2009). Members of this family have the PiT fold (Ferrada and Superti-Furga 2022).

The molecular sizes of Pit family members are reported to vary from 354 to 681 residues (10-12 TMSs) with the mammalian and Plasmodium proteins exhibiting the largest sizes. The sulfate permease of B. subtilis, CysP, is of 354 residues with 11 putative TMSs (Mansilla and de Mendoza, 2000).

Phylogenetic grouping of the phosphate transport proteins generally correlates with organismal phylogeny. Thus the fungal, plant, animal and archaeal proteins each cluster separately (Saier et al., 1999). However, the tree exhibits two clusters of bacterial phosphate transport proteins. One bacterial cluster is distant from the eukaryotic proteins while the other cluster is close to the plant proteins. Both clusters include proteins from Gram-negative and Gram-positive bacteria. The sulfate permease, CysP, is distantly related to the phosphate permeases.

Members of the PiT family arose by a tandem internal gene duplication event. Surprisingly, TopPred predicts a 12 TMS topology for the yeast Pho89 protein, but the homologous regions are not predicted to show similar topological features. Thus, for example TMS 1 is homologous to TMS 9, and TMS 4 is predicted to correspond to the loop between TMSs 11 and 12 (Persson et al., 1998, 1999).

The malaria parasite, Plasmodium falciparum, grows within its host erythrocyte and induces an increase in the permeability of the erythrocyte membrane to a range of solutes including Na+ and K+. This results in a progressive increase in the concentration of Na+ in the erythrocyte cytosol. The parasite cytosol has a relatively low Na+ concentration, generating a large inward Na+ gradient across the parasite plasma membrane. Saliba et al. (2006) showed that the parasite exploits the Na+ electrochemical gradient to energize the uptake of inorganic phosphate (Pi) with a stoichiometry of 2Na+:1Pi and with an apparent preference for the monovalent over the divalent form of Pi (see TC #2.A.20.2.5).

The generalized transport reactions possibly catalyzed by members of the PiT family are: (1) HPO42- (out) + [nH+ or Na+] (out) → HPO42- (in) + [nH+ or Na+] (in) (2) Me2+ · HPO42- (out) + nH+ (out) → Me2+ · HPO42- (in) + nH+ (in) (3) SO42- (out) + nH+ (out) → SO42- (in) + nH+ (in)